Candidate Homo sapiens genes, from OCR of the figure and alias matching: RARRES2, SFRP2, PTGS2, INHBA

Caption: Gene network of positive regulation of fat cell differentiation (obtained using Pathway Studio v. 12.1.0.9). Processes are highlighted in yellow, genes are in red, disease (PD) is in purple, and cell (neuron) is in blue. The colored arrows indicate the relationship between the gene and the object: regulatory pathways are in gray, genetic changes are in burgundy, arrows marked with + indicate positive links
Paper: Whole-Transcriptome Analysis of Dermal Fibroblasts, Derived from Three Pairs of Monozygotic Twins, Discordant for Parkinson’s Disease. Anelya Kh. Alieva, et al. J Mol Neurosci. 2020;70(2):284-293. PMC7222158, F2
Pathway figure: Gene network of positive regulation of fat cell differentiation (obtained using Pathway Studio v
